Selenocysteinyl-tRNA(Sec) biosynthesis in Leptospira biflexa serovar Patoc (strain Patoc 1 / Ames)

Class: Aminoacyl-tRNA biosynthesis

Sub-pathway: L-seryl-tRNA(Sec) from L-serine and tRNA(Sec)
Step 1 of 1: Serine--tRNA ligase, gene serS (LBF_3352), UniProt B0S8Z4, EC 6.1.1.11
  tRNA(Ser) + L-serine + ATP = L-seryl-tRNA(Ser) + AMP + diphosphate + H(+) [RHEA:12292]
  tRNA(Sec) + L-serine + ATP = L-seryl-tRNA(Sec) + AMP + diphosphate + H(+) [RHEA:42580]
  Location: Cytoplasm
  Evidence for the pathway: by sequence model
